EC 3.4.21.76: Myeloblastin (BRENDA) (part 2 of 6)
Reaction: Hydrolysis of proteins, including elastin, by preferential cleavage: -Ala-/- > -Val-/-
Substrates and products in Homo sapiens: 2-aminobenzoyl-Tyr-Tyr-Abu-(5-amino-2-nitrobenzamide) + H2O -> ? [Wysocka 2010b]; Mca-Tyr-Tyr-Abu-(5-amino-2-nitrobenzamide) + H2O -> ? [Wysocka 2010b]; N-Boc-3-[2-(2'-imidazolyl)benzoxazol-5-yl]-Ala-Tyr-Tyr-Abu-(5-amino-2-nitrobenzamide) + H2O -> ? [Wysocka 2010b]; N-Boc-3-[2-(2'-methoxy-4'-dimethylaminophenyl)benzoxazol-5-yl]-Ala-Tyr-Tyr-Abu-(5-amino-2-nitrobenzamide) + H2O -> ? [Wysocka 2010b]; N-Boc-3-[2-(2-quinolinyl)benzoxazol-5-yl]-Ala-Tyr-Tyr-Abu-(5-amino-2-nitrobenzamide) + H2O -> ? [Wysocka 2010b]; N-Boc-3-[2-[2-(1'-methyl)pyrrolo]benzoxazol-5-yl]-Ala-Tyr-Tyr-Abu-(5-amino-2-nitrobenzamide) + H2O -> ? (is the most efficient PR3 substrate) [Wysocka 2010b]; proIL-1beta + H2O -> active IL-1beta + ? (is processed by PR3 or caspase 1) [Joosten 2009]; CD11b/CD18 (Mac-1, beta2-integrin) is a binding-partner of membrane-bound PR3. Active PR3, but not proPR3 can bind to the surface of CD177-transfected HEK293 cells, suggesting that N-terminal processing is important for binding of PR3 to CD177. FcgammaRIIIb also colocalizes with PR3 on the neutrophil membrane. PR3-CD177 binding may activate beta2-integrins and promote neutrophil firm adhesion [Hu 2009b]; the peptide sequence VADVKDR is highly specific for PR3 [Hajjar 2010]; procaspase 3 + H2O -> ? (PR3 can cleave membrane-associated procaspase 3 into a 22 kDa fragment) [Hajjar 2010]; Abz-Val-Ala-Asp-Nvl-Ala-Asp-Arg-Gln-N-(2,4-dinitrophenyl)ethylenediamine + H2O -> ? [Korkmaz 2009]; kininogen + H2O -> ? (PR3 incubated with kininogen, or a synthetic peptide derived from kininogen, induces breakdown and release of a novel tridecapeptide termed PR3-kinin, NH2-MKRPPGFSPFRSS-COOH, consisting of bradykinin with two additional amino acids on each terminus. The reaction is specific. PR3-kinin binds to and activates human kinin B1 receptors, but does not bind to B2 receptors, expressed by transfected HEK293 cells in vitro. PR3-kinin is processed to bradykinin and des-Arg-bradykinin by plasma kallikrein. PR3 proteolyzes kininogen in a dose-dependent and specific manner. PR3 in neutrophil extracts induces kininogen proteolysis and induces release of bradykinin-like peptides from kininogen) [Kahn 2009]; Abz-VADCADQ-N-(2,4-dinitrophenyl)ethylenediamine + H2O -> ? [Kuhl 2010]; Boc-Ala-Pro-Nva-4-chloro-thiobenzyl ester + H2O -> ? [Kuhl 2010]; Val-Ala-Asp-Val-Lys-Asp-Arg + H2O -> ? (simulations with a neutral Asp213 bound to the peptide reproduce the expected conformation of the catalytic triad: there are strong hydrogen bonds between histidine 57 and serine 195 and between histidine 57 and the aspartic acid 102. When Asp213 is ionized and in the presence of a peptide bound in the enzyme, its side chain moves away from Gly197 and toward Ser195. The resulting interaction between Asp213 and Ser195 is strong with the formation of a hydrogen bond that persists for over 90% of the simulation time. Interaction competes with the crucial Ser-His hydrogen of the catalytic triad altering the proteolytic function of the enzyme. The pKa for Asp213 is of 8.4 (with a fast empirical method or based on molecular dynamics simulations). In simulations with negatively charged form of Asp213 the interaction between the carbonyl of the P1 residue (oxyanion hole) of the substrate and Ser195 (NH) of PR3 has vanished and the favorable interactions between the enzyme and the substrate are disrupted. A strong hydrogen bond is formed between the imidazole ring of His57 and the P1 and P1' residues of the substrate (NH groups) lasting 83 and 55% of the simulation time, respectively. These hydrogen bonds compete with, or replace, the crucial ones between amino acids of the catalytic triad and in particular the Ser-His interaction) [Hajjar 2009]
Substrates and products in Homo sapiens: 5-TAMRA-VADnVRDYQ-diaminopropionyl-fluorescein + H2O -> ? (fluorogenic substrate) [Hinkofer 2015]; 5-TAMRA-VADnVADYQ-DAP(CF) + H2O -> ? (a fluorescence resonance energy transfer, FRET, substrate. The reaction is inhibited by antibody MCPR3-7 binding) [Hinkofer 2013]; Abz-Tyr-Tyr-Abu-ANB-NH2 + H2O -> ? (a fluorescence resonance energy transfer, FRET, substrate. The reaction is inhibited by antibody MCPR3-7 binding) [Hinkofer 2013]; Ahx-PYFA-4-nitroanilide + H2O -> ? (the reaction is inhibited by antibody MCPR3-7 binding) [Hinkofer 2013]; Boc-Ala-ONp + H2O -> ? (the reaction is not inhibited by antibody MCPR3-7 binding) [Hinkofer 2013]; Boc-Ala-Pro-nVal-SBzl + H2O -> ? (the reaction is not inhibited by antibody MCPR3-7 binding) [Hinkofer 2013]; For-Ala-Ala-Pro-Abu-SBzl + H2O -> ? (the reaction is partly inhibited by antibody MCPR3-7 binding) [Hinkofer 2013]; 2-aminobenzoyl-Gln-Asp-Met-Ala-Val-Val-Gln-Ser-Val-Pro-Gln-N-(2,4-dinitrophenyl)-ethylenediamine + H2O -> ? [Grzywa 2019]; 2-aminobenzoyl-Gln-Pro-Met-Ala-Val-Val-Gln-Ser-Val-Pro-Gln-N-(2,4-dinitrophenyl)-ethylenediamine + H2O -> ? [Grzywa 2019]; 2-aminobenzoyl-Tyr-Tyr-aminobutyl-(5-amino-2-nitrobenzoyl)-Gln-NH2 + H2O -> ? [Grzywa 2019]; 2-aminobenzoyl-Tyr-Tyr-aminobutyl-(5-amino-2-nitrobenzoyl)-NH2 + H2O -> ? [Grzywa 2019]; 2-aminobenzoyl-Tyr-Tyr-aminobutyl-Asn-Glu-Pro-Tyr(3-NO2)-NH2 + H2O -> ? [Grzywa 2019]; 2-aminobenzoyl-Val-Ala-Asp-Cys-Ala-Gln-N-(2,4-dinitrophenyl)-ethylenediamine + H2O -> ? [Grzywa 2019]; 2-aminobenzoyl-Val-Ala-Asp-Cys-Arg-Asp-Arg-Gln-N-(2,4-dinitrophenyl)-ethylenediamine + H2O -> ? [Grzywa 2019]; 2-aminobenzoyl-Val-Ala-Asp-Nva-Ala-Asp-Tyr-Gln-N-(2,4-dinitrophenyl)-ethylenediamine + H2O -> ? [Grzywa 2019]; acetyl-Glu(O-benzyl)-Lys(Ac)-Pro(4-O-benzyl)-Nva-7-amido-4-carbamoylmethylcoumarin + H2O -> ? [Grzywa 2019]; biotinyl-Val-Tyr-Asp-Nva-4-nitroanilide + H2O -> ? [Grzywa 2019]; proteinase 3 can also act via the non-catalytic mechanism. The structure of substrates most susceptible to PR3-mediated hydrolysis provide guidelines for developing ketomethylene compounds, azapeptides, and peptidyl phophonates [Grzywa 2019]; O-methyl-succinyl-Ala-Ala-Pro-Ala-S-benzyl ester + H2O -> ? [Grzywa 2019]; O-methyl-succinyl-Ala-Ala-Pro-Val-4-nitroanilide + H2O -> ? [Grzywa 2019]; succinyl-Ala-Ala-Nva-S-benzyl ester + H2O -> ? [Grzywa 2019]; tert-butyloxycarbonyl-Ala-Ala-Nva-S-benzyl ester + H2O -> ? [Grzywa 2019]; tert-butyloxycarbonyl-Ala-Ala-Val-S-benzyl ester + H2O -> ? [Grzywa 2019]
Substrates and products in Homo sapiens: tert-butyloxycarbonyl-Ala-O-4-nitrophenyl ester + H2O -> ? [Grzywa 2019]; design, synthesis, and enzymatic evaluation of novel ZnO quantum dot (QD)-based assay for detection of proteinase 3 (PR3) activity, composition and mechanism of action of QD PR3 sensor, overview. The peptide sequence Tyr-Tyr-Abu-Gln-Asp-Pro is exclusively cleaved by PR3, it is connected to QD via functionalized linker oxyethylene linker [Popow-Stellmaszyk 2018]; GLLASLGL + H2O -> GLLA + Ser + LGL [Fu 2018]; GLLFSLGL + H2O -> GLLF + Ser + LGL [Fu 2018]; GLLISLGL + H2O -> GLLI + Ser + LGL [Fu 2018]; GLLVALGL + H2O -> GLLV + Ala + LGL [Fu 2018]; GLLVDLGL + H2O -> GLLV + Asp + LGL [Fu 2018]; GLLVMLGL + H2O -> GLLV + Met + LGL [Fu 2018]; GLLVRLGL + H2O -> GLLV + Arg + LGL [Fu 2018]; GLLVSLGL + H2O -> GLLV + Ser + LGL [Fu 2018]; GLLVWLGL + H2O -> GLLV + Trp + LGL [Fu 2018]; GLLWSLGL + H2O -> GLLW + Ser + LGL [Fu 2018]; MLDAMGSL + H2O -> ? [Fu 2018]; MLDTMGSL + H2O -> ? [Fu 2018]; analysis of substrate and cleavage specificity of hPR-3 using elastase substrates, having Val, Ala, and Ile in the P1 position, determination of the extended cleavage specificity, overview. hPR-3 shows good activity against the Val substrate, lower activity on the Ala substrate, and no activity on the other substrates, including one with an Ile in the P1 position [Fu 2018]; VLLVSEVL + 3 H2O -> VLLV + Ser + Glu + VL [Fu 2018]; binding of purified recombinant PR3 to phosphatidylserine externalized on apoptotic rat basophilic leukemia (RBL) cells or murine neutrophils (from 12-week-old male C57Bl6 mice). PR3 is a phosphatidylserine (PS)-binding protein and this interaction is dependent on the hydrophobic patch responsible for membrane anchorage. Molecular simulations suggest that PR3 interacts with phosphatidylserine via a small number of amino acids, which engage in long lasting interactions with the lipid heads, molecular modeling of the PR3-PS interaction, detailed overview [Martin 2016]
Activators (+) in Homo sapiens: PR3 externalization depends on PLSCR1, but is independently of its serine-proteinase activity. Higher membrane PR3 expression on neutrophils after apoptosis without degranulation. Phospholipid scramblase 1 is involved in membrane PR3 expression during apoptosis-induced phospholipid redistribution between the two plasma membrane leaflets [Kantari 2007]; TNF-alpha (leads to caspase-3-dependent apoptosis within 3 h accompanied by increased surface expression of PR3 and MPO) [Csernok 2008]; glycosylation at Asn-147, but not at Asn-102, is critical for optimal hydrolytic activity of PR3. Efficient amino-terminal proteolytic processing of recombinant PR3 is dependent on glycosylation at Asn-102 [Specks 2007]; FcgammaRIIIb (acts as a membrane adaptor for PR3) [Fridlich 2006]; cytochalasin B (PR3 and CD177 are increased in parallel. Stimulating cells with cytochalasin B in combination with fML, PmPR3- and CD177-negative cells become positive) [Bauer 2007]; fMLP (PR3 and CD177 are increased in parallel. Causes a moderate increase. stimulating cells with cytochalasin B in combination with fML, PmPR3- and CD177-negative cells become positive) [Bauer 2007]; PMA (PR3 and CD177 are increased in parallel. Increases 4.9fold. mPR3- and CD177-negative cells become positive) [Bauer 2007]; TNF-alpha (PR3 and CD177 are increased in parallel. Causes a moderate increase) [Bauer 2007]; bilayer-bound PR3 has a reduced catalytic efficiency [Hajjar 2010]; PRTN3235-specific T-cells can be stimulated from the blood of healthy individuals with multiple HLA-DR-genotypes [Piesche 2009]
Inhibitors (-) in Homo sapiens: 3,4-dichloroisocoumarin [Kam 1992]; 7-Amino-4-chloro-3-(2-bromoethoxy)isocoumarin [Kam 1992]; substituted isocoumarins, peptide-phosphonates and chloromethyl ketones inhibit proteinase 3 less potently than human neutrophil elastase, by 1-2 orders of magnitude [Kam 1992]; Substituted isocoumarins [Kam 1992]; Alpha1-proteinase inhibitor [Rao 1991, Hoidal 1994]; alpha2-Macroglobulin [Rao 1991, Hoidal 1994, Dolman 1992, Korkmaz 2008]; Eglin c (weak) [Rao 1991, Hoidal 1994, Dolman 1993]; not: alpha1-anti-chymotrypsin; secretory leukocyte proteinase inhibitor [Rao 1991]; Chloromethylketones [Hoidal 1994]; DFP [Hoidal 1994]; elafin [Hoidal 1994, Dolman 1993, Zani 2004, Korkmaz 2008]; aprotinin; cysteine, aspartic, or metalloproteinase inhibitors; secretory leukocyte proteinase inhibitor [Hoidal 1994]; PMSF [Hoidal 1994, Korkmaz 2004, Jenne 2006, Vong 2007]; Soybean trypsin inhibitor [Hoidal 1994]; alpha1-antitrypsin [Dolman 1992, Dolman 1993, Jenne 2006, Villegas-Mendez 2007]; MNEI serpin B1 [Korkmaz 2002]; serpin [Korkmaz 2002]; serpin LEX032 (reactive site variant of alpha-1-ACT) [Groutas 1997]; (DL)-5-benzyl-3-(phenylsulfonylmethyl)-1-benzylhydantoin [Groutas 1998]; (DL)-5-benzyl-3-(phenylsulfonylmethyl)hydantoin [Groutas 1998]; (DL)-5-benzyl-3-(phenylthiomethyl)-1-benzylhydantoin [Groutas 1998]; (DL)-5-benzyl-3-(phenylthiomethyl)hydantoin [Groutas 1998]; (DL)-5-benzylhydantoin [Groutas 1998]; (DL)-5-isobutyl-3-(phenylsulfonylmethyl)-1-benzylhydantoin [Groutas 1998]; (DL)-5-isobutyl-3-(phenylsulfonylmethyl)hydantoin [Groutas 1998]; (DL)-5-isobutyl-3-(phenylthiomethyl)-1-benzylhydantoin [Groutas 1998]; (DL)-5-isobutyl-3-(phenylthiomethyl)hydantoin [Groutas 1998]; (DL)-5-isobutylhydantoin [Groutas 1998]; (S)-4-isobutyl-2-[(p-chlorobenzylthio)methyl]-5-benzyl-1,2,5-thiadiazolidin-3-one 1,1-dioxide [Groutas 1998]; (S)-4-isobutyl-2-[(phenylthio)methyl]-1,2,5-thiadiazolidin-3-one 1,1-dioxide [Groutas 1998]; (S)-4-isobutyl-5-benzyl-2-chloromethyl-1,2,5-thiadiazolidin-3-one 1,1-dioxide [Groutas 1998]; (S)-4-isobutyl-5-benzyl-2-[(phenylthio)methyl]-1,2,5-thiadiazolidin-3-one 1,1-dioxide [Groutas 1998]; (S)-4-isobutyl-5-[(m-carboxyl)benzyl]-2-[(phenylsulfonyl)methyl]-1,2,5-thiadiazolidin-3-one 1,1-dioxide [Groutas 1998]; (S)-4-isobutyl-5-[(m-carboxymethyl)benzyl]-2-[(phenylsulfonyl)methyl]-1,2,5-thiadiazolidin-3-one 1,1-dioxide [Groutas 1998]; (S)-4-isobutyl-5-[(m-carboxymethyl)benzyl]-2-[(phenylthio)methyl]-1,2,5-thiadiazolidin-3-one 1,1-dioxide [Groutas 1998]
Inhibitors (-) in Homo sapiens: (S)-4-isobutyl-N-[(4-chlorobenzylsulfonyl)methyl]-5-benzyl-1,2,5-thiadiazolidin-3-one 1,1-dioxide [Groutas 1998]; 4,5-bisbenzyl-2-[[(2-benzoxazolyl)thio]methyl]-1,2,5-thiadiazolidin-3-one-1,1-dioxide [He 2000]; 4,5-bisbenzyl-2-[[(5-phenyl-1,3,4-oxadiazol-2-yl)thio]methyl]-1,2,5-thiadiazolidin-3-one-1,1-dioxide [He 2000]; 4,5-bisbenzyl-2-[[(6-amino-2-benzoxazolyl)thio]methyl]-1,2,5-thiadiazolidin-3-one-1,1-dioxide [He 2000]; 4-benzyl-5-methyl-2-[[(2-benzoxazolyl)thio]methyl]-1,2,5-thiadiazolidin-3-one-1,1-dioxide [He 2000]; 4-isobutyl-5-methyl-2-[[(2-benzoxazolyl)thio]methyl]-1,2,5-thiadiazolidin-3-one-1,1-dioxide [He 2000]; 4-isobutyl-5-methyl-2-[[(3-phenyl-1,2,4-oxadiazol-5-yl)thio]methyl]-1,2,5-thiadiazolidin-3-one-1,1-dioxide [He 2000]; 4-isobutyl-5-methyl-2-[[(4,5-diphenyl-2-oxazolyl)thio]methyl]-1,2,5-thiadiazolidin-3-one-1,1-dioxide [He 2000]; 4-isobutyl-5-methyl-2-[[(5-phenyl-1,3,4-oxadiazol-2-yl)thio]methyl]-1,2,5-thiadiazolidin-3-one-1,1-dioxide [He 2000]; 4-isobutyl-5-methyl-2-[[(5-phenyl-2-benzoxazoyl)thio]methyl]-1,2,5-thiadiazolidin-3-one-1,1-dioxide [He 2000]; 4-isobutyl-5-methyl-2-[[2-benzothiazolthio]methyl]-1,2,5-thiadiazolidin-3-one-1,1-dioxide [He 2000]; 5-benzyl-4-isobutyl-2-[[(2-benzoxazolyl)thio]methyl]-1,2,5-thiadiazolidin-3-one-1,1-dioxide [He 2000]; 5-benzyl-4-isobutyl-2-[[(3-phenyl-1,2,4-oxadiazol-5-yl)thio]methyl]-1,2,5-thiadiazolidin-3-one-1,1-dioxide [He 2000]; 5-benzyl-4-isobutyl-2-[[(4,5-diphenyl-2-oxazolyl)thio]methyl]-1,2,5-thiadiazolidin-3-one-1,1-dioxide [He 2000]; 5-benzyl-4-isobutyl-2-[[(5-phenyl-1,3,4-oxadiazol-2-yl)thio]methyl]-1,2,5-thiadiazolidin-3-one-1,1-dioxide [He 2000]; 5-benzyl-4-isobutyl-2-[[(5-phenyl-2-benzoxazoyl)thio]methyl]-1,2,5-thiadiazolidin-3-one-1,1-dioxide [He 2000]; 5-benzyl-4-isobutyl-2-[[2-benzothiazolthio]methyl]-1,2,5-thiadiazolidin-3-one-1,1-dioxide [He 2000]; alpha-1-proteinase inhibitor serpin [Goldmann 1999]; benzyloxycarbonyl-Val-Ala-Asp-fluoromethyl ketone [Witko-Sarsat 2002]; lactacystin [Witko-Sarsat 2002]; membrane-bound enzyme is resistant to inhibition by physiologic proteinase inhibitors [Campbell 2000]; alpha1-protease inhibitor (50-70% inhibition) [Korkmaz 2004]; MeO-Suc-AAPA-chloromethyl ketone (poor inhibition) [Korkmaz 2004]; low molecular weight serine protease inhibitors, but only partially by inhibitors of larger molecular weight such as alpha1-protease inhibitor [Korkmaz 2004]; Phenylmethylsulphonylfluoride [Csernok 2006]; trappin-2 (pre-elafin) [Zani 2004]
Inhibitors (-) in Homo sapiens: elafin (55% inhibition, oxidized with N-chlorosuccinimide: 10% inhibition) [Nobar 2005]; trappin (80% inhibition, oxidized with N-chlorosuccinimide: 19% inhibition) [Nobar 2005]; alpha1-antitrypsin (MeOSuc-AAPV-4-nitroanilide as substrate, 1% Triton X-100 (w/v), 20% dimethylformamide (v/v), pH 8.0, IC50 = 0.98 M) [Wiesner 2005]; Eglin c (MeOSuc-AAPV-4-nitroanilide as substrate, 1% Triton X-100 (w/v), 20% dimethylformamide (v/v), pH 8.0, IC50 = 117 M) [Wiesner 2005]; elafin (MeOSuc-AAPV-4-nitroanilide as substrate, 1% Triton X-100 (w/v), 20% dimethylformamide (v/v), pH 8.0, IC50 = 1.9 M) [Wiesner 2005]; SLPI (MeOSuc-AAPV-4-nitroanilide as substrate, 1% Triton X-100 (w/v), 20% dimethylformamide (v/v), pH 8.0, limited inhibition, more than 75% of activity remained in the presence of the highest concentration of inhibitor) [Wiesner 2005]; Val15-aprotinin (MeOSuc-AAPV-4-nitroanilide as substrate, 1% Triton X-100 (w/v), 20% dimethylformamide (v/v), pH 8.0, limited inhibition, more than 75% of activity remained in the presence of the highest concentration of inhibitor) [Wiesner 2005]; 4-(2-aminoethyl)benzenesulfonyl fluoride [Hirche 2004]; diisopropyl fluorophosphate [Hirche 2004]; phenylmethylsulfonyl fluoride [Hirche 2004]; pefabloc [Dublet 2005]; diisopropylfluorophosphate (irreversible inhibition) [Pendergraft 2004]; PMSF (inhibits activity, binding of IL-32 to PR3 is not inhibited) [Novick 2006]; alpha1-PI [Korkmaz 2008]; MNEI [Korkmaz 2008]; transcription of PR3 is downregulated upon granulocyte and monocyte maturation [Korkmaz 2008]; pre-elafin [Korkmaz 2008]; alpha1-antitrypsin (physiologic inhibitor of PR3) [Mueller 2007]; siRNA less PR3 externalization in the presence of rPLSCR1 siRNA [Kantari 2007]; monocyte-neutrophil elastase inhibitor [Jenne 2006]; PI-1 [Jenne 2006]; hydrolysis of N-methoxysuccinyl-Ala-Ala-Pro-Val-pNA by neutrophil PR3 is reduced by 40% as a result of deglycosylation [Specks 2007]; phosphatidylinositol-specific phospholipase C [Fridlich 2006]; alpha1-antitrypsin (endogenous inhibitor of PR3) [Hu 2009b]; alpha1-antitrypsin (inhibition of bilayer-bound PR3 is more important than that observed for the soluble form of the enzyme) [Hajjar 2010]; alpha1-proteinase (does not inhibit when PR3 is bound to the outer cell surface of neutrophils) [Hajjar 2010]; elafin (does not inhibit when PR3 is bound to the outer cell surface of neutrophils) [Hajjar 2010]; alpha1-protease inhibitor (membrane-bound Pr3 is inhibited almost as rapidly as the soluble Pr3, but inhibition is not complete after 1 h. No interaction between constitutive membrane-bound Pr3 and the inhibitor) [Korkmaz 2009]
Inhibitors (-) in Homo sapiens: elafin (membrane-bound Pr3 is inhibited almost as rapidly as the soluble Pr3, but inhibition is not complete after 1 h. No interaction between constitutive membrane-bound Pr3 and the inhibitor) [Korkmaz 2009]; MeO-Suc-AAPA-chloromethyl ketone (irreversible inhibitor, inhibits about 90% of the activity after 2 h. Membrane-bound Pr3 remains bound to the membrane when inhibited by the chloromethyl ketone inhibitor) [Korkmaz 2009]; alpha1-antitrypsin (inhibits PR3-induced kininogen reaction) [Kahn 2009]; anti-PR3 (partially inhibits PR3-induced kininogen reaction) [Kahn 2009]; alpha1-protease inhibitor [Kuhl 2010]; peptide-specific T-cell responses, exemplary for PRTN358 and PRTN3235, can be inhibited by anti-HLA-DR antibodies, but not by an anti-HLAABC antibody [Piesche 2009]; (E)-4-(N-(2-(1-(hydroxyimino)butyl)phenyl)sulfamoyl)phenyl pivalate [Hwang 2015]; (E)-4-(N-(2-(1-(hydroxyimino)ethyl)phenyl)sulfamoyl)phenyl pivalate (the compound has several beneficial effects in inflammatory disease and lipopolysacchride-induced edema, overview) [Hwang 2015]; (E)-4-(N-(2-(1-(hydroxyimino)methyl)phenyl)sulfamoyl)phenyl pivalate [Hwang 2015]; (E)-4-(N-(2-(1-(hydroxyimino)propyl)phenyl)sulfamoyl)phenyl pivalate [Hwang 2015]; (E)-4-(N-(2-(1-(methoxyimino)ethyl)phenyl)sulfamoyl)phenyl pivalate [Hwang 2015]; (Z)-4-(N-(2-(1-(methoxyimino)ethyl)phenyl)sulfamoyl)phenyl pivalate [Hwang 2015]; 2-hydroxyethyl 2-(4-(pivaloyloxy)phenylsulfonamido)benzoate [Hwang 2015]; 4-(N-(2-(2-hydroxyethylcarbamoyl)phenyl)sulfamoyl)phenyl pivalate [Hwang 2015]; 4-(N-(2-acetylphenyl)sulfamoyl)phenyl 2-methylpropane-2-sulfinate [Hwang 2015]; 4-(N-(2-acetylphenyl)sulfamoyl)phenyl pivalate [Hwang 2015]; 4-(N-(2-butyrylphenyl)sulfamoyl)phenyl pivalate [Hwang 2015]; 4-(N-(2-formylphenyl)sulfamoyl)phenyl 2-methylpropane-2-sulfinate [Hwang 2015]; 4-(N-(2-formylphenyl)sulfamoyl)phenyl pivalate [Hwang 2015]; 4-(N-(2-pentanoyl phenyl)sulfamoyl)phenyl pivalate [Hwang 2015]; 4-(N-(2-propionylphenyl)sulfamoyl)phenyl pivalate [Hwang 2015]; ethyl 2-(4-(3,3,3-trifluoro-2,2-dimethylpropanoyloxy)benzamido)benzoate [Hwang 2015]; ethyl 2-(4-(pivaloyloxy)benzamido)benzoate [Hwang 2015]; methyl 2-(4-(3,3,3-trifluoro-2,2-dimethylpropanoyloxy)benzamido)benzoate [Hwang 2015]; methyl 2-(4-(3,3,3-trifluoro-2,2-dimethylpropanoyloxy)phenylsulfonamide)benzoate [Hwang 2015]; methyl 2-(4-(pivaloyloxy)benzamido)benzoate [Hwang 2015]; methyl 2-(4-pivalamidophenylsulfonamido)benzoate [Hwang 2015]; synthesis and pharmacological characterization of 2-aminobenzaldehyde oxime analogues as dual inhibitors of neutrophil elastase and proteinase 3, structureactivity relationship analysis, overview [Hwang 2015]
Inhibitors (-) in Homo sapiens: propyl 2-(4-(3,3,3-trifluoro-2,2-dimethylpropanoyloxy)benzamido)benzoate [Hwang 2015]; propyl 2-(4-(pivaloyloxy)benzamido)benzoate [Hwang 2015]; sivelestat [Hwang 2015]; alpha-1-Proteinase inhibitor (inhibits the enzyme, inhibition is implicated by anti-neutrophil cytoplasmic antibodies with proteinase 3 specificity) [Hinkofer 2015]; anti-neutrophil cytoplasmic antibodies with proteinase 3 specificity (screening: a great majority of PR3-ANCA has inhibitory capacity towards the enzyme, overview. PR3-ANCA with inhibitory properties bind to the active site surface of proteinase 3. Epitopes of inhibitory PR3-ANCA are not masked by elafin) [Hinkofer 2015]; Alpha1-proteinase inhibitor (the inhibition is highly dependent on the proper conformation of an exposed reactive center loop, which serves as a pseudosubstrate. Inhibitor mutant E342K is less effective due to an altered conformation of the reactive center loop) [Hinkofer 2013]; protein 3-specific MCPR3-7 antibody (the monoclonal antibody interfers with the activity of proteinase 3 by an allosteric mechanism. It can change its conformation and impair interactions with alpha1-proteinase inhibitor. The conformation of the S1 pocket of the enzyme is not changed significantly after binding of MCPR3-7, but rather the S1' subsite of the enzyme is changed) [Hinkofer 2013]; Abz-VADnV[PSI](COCH2)ADYQ-EDDnp (best inhibitor, selective for proteinase 3, displays a competitive and reversible inhibition mechanism) [Budnjo 2014]; design of ketomethylene-based enzyme inhibitors that show low micromolar IC50 values. Molecular dynamics simulations show that the interactions between enzyme and ketomethylene-containing inhibitors are similar to those with the corresponding substrates. N- and C-terminal FRET groups are important for securing high inhibitory potency toward the enzyme [Budnjo 2014]; 7-amino-3-(2-bromoethoxy)-4-chloroisocoumarin [Grzywa 2019]; Ac-Pro-Tyr-Asp-AlaP(O-4-ClPh)2 [Grzywa 2019]; Ac-Pro-Tyr-Phe-AlaP(O-4-ClPh)2 [Grzywa 2019]; biotin-Pro-Tyr-Asp-AbuP(O-4-ClPh)2 [Grzywa 2019]; biotin-Pro-Tyr-Asp-AlaP(O-4-ClPh)2 [Grzywa 2019]; biotin-Pro-Tyr-Asp-NvaP(O-4-ClPh)2 [Grzywa 2019]; biotin-Val-Pro-LeuP(O-C6H4-4-COOCH3)2 [Grzywa 2019]; biotin-Val-Pro-LeuP(OPh)2 [Grzywa 2019]; biotin-Val-Tyr-Asp-AlaP(O-4-ClPh)2 [Grzywa 2019]; biotin-Val-Tyr-Asp-NvaP(O-4-ClPh)2 [Grzywa 2019]; biotin-[PEG]66-Pro-Tyr-Asp-AlaP(O-4-ClPh)2 [Grzywa 2019]; Boc-Val-Pro-ValP(OPh)2 [Grzywa 2019]; BODIPY-FL-LN-Glu(OBzl)-Lys(Ac)-Pro(4-OBzl)-NvaP(OPh)2 [Grzywa 2019]
Inhibitors (-) in Homo sapiens: MeO-Suc-Ala-Ala-Pro-ValP(OPh)2 [Grzywa 2019]; PR3 inhibitors belong either to the group of peptide analogues (whose structure is directed by the sequence of the substrates) or to non-peptidyl inhibitors, including oxazolidine-2,4-diones, 3,1-benzoxazin-4-ones, isocoumarins, N-hydroxysuccinimides, thiatriazolidines, oximes, Kojic acid derivatives. Analysis of aminophosphonates as potent and selective PR3 inhibitors, overview. Synthesis of alpha-aminoalkylphosphonate diaryl esters. No inhibition by Pro-Tyr-Asp-AlaP(O-C6H4-4-Cl)2 [Grzywa 2019]; NH2+-Pro-Tyr-Asp-AlaP(O-4-ClPh)2 [Grzywa 2019]
Ki in Homo sapiens: 0.000012 mM for serpin LEX032 (pH 7.5, 25°C) [Groutas 1997]; 0.00000012 mM for elafin (25°C, recombinant elafin expressed in Pichia pastoris) [Zani 2004]; 0.00000018 mM for trappin-2 (25°C, recombinant trappin-2 expressed in Pichia pastoris) [Zani 2004]; 0.00000012 mM for elafin (methoxysuccinyl-lysyl-(2-picolinoyl)-Ala-Pro-Val-thiobenzylester as substrate, pH 7.4, 150 mM NaCl, 3 mM 4,4-dithiodipyridine) [Nobar 2005]; 0.00000018 mM for trappin (methoxysuccinyl-lysyl-(2-picolinoyl)-Ala-Pro-Val-thiobenzylester as substrate, pH 7.4, 150 mM NaCl, 3 mM 4,4-dithiodipyridine) [Nobar 2005]; 0.000025 mM for elafin, oxidized with myeloperoxidase (methoxysuccinyl-lysyl-(2-picolinoyl)-Ala-Pro-Val-thiobenzylester as substrate, pH 7.4, 150 mM NaCl, 3 mM 4,4-dithiodipyridine) [Nobar 2005]; 0.000029 mM for elafin, oxidized with N-chlorosuccinimide (methoxysuccinyl-lysyl-(2-picolinoyl)-Ala-Pro-Val-thiobenzylester as substrate, pH 7.4, 150 mM NaCl, 3 mM 4,4-dithiodipyridine) [Nobar 2005]; 0.000035 mM for trappin, oxidized with myeloperoxidase (methoxysuccinyl-lysyl-(2-picolinoyl)-Ala-Pro-Val-thiobenzylester as substrate, pH 7.4, 150 mM NaCl, 3 mM 4,4-dithiodipyridine) [Nobar 2005]; 0.00005 mM for trappin, oxidized with N-chlorosuccinimide (methoxysuccinyl-lysyl-(2-picolinoyl)-Ala-Pro-Val-thiobenzylester as substrate, pH 7.4, 150 mM NaCl, 3 mM 4,4-dithiodipyridine) [Nobar 2005]

References:
[Kam 1992] Kam, C.M.; Kerrigan, J.E.; Dolman, K.M.; Goldschmeding, R.; von dem Borne, A.E.G.K.; Powers, J.C. Substrate and inhibitor studies on proteinase 3 (1992), FEBS Lett., 297, 119-123.
[Rao 1991] Rao, N.V.; Wehner, N.G.; Marshall, B.C.; Gray, W.R.; Gray, B.H.; Hoidal, J.R. Characterization of proteinase-3 (PR-3), a neutrophil serine proteinase. Structural and functional properties (1991), J. Biol. Chem., 266, 9540-9548.
[Hoidal 1994] Hoidal, J.R.; Rao, N.V.; Gray, B. Myeloblastin: leukocyte proteinase 3 (1994), Methods Enzymol., 244, 61-67.
[Dolman 1992] Dolman, K.M.; van de Wiel, B.A.; Kam, C.M.; Abbink, J.J.; Hack, C.E.; Sonnenberg, A.; Powers, J.C.; van dem Borne, A.E.G.K.; Goldscheding, R. Determination of proteinase 3-alpha 1-antitrypsin complexes in inflammatory fluids (1992), FEBS Lett., 314, 117-121.
[Dolman 1993] Dolman, K.M.; van de Wiel, B.A.; Kam, C.M.; Kerrigan, J.E.; Hack, C.E.; van dem Borne, A.E.G.K.; Powers, J.C.; Goldschmeding, R. Proteinase 3: substrate specificity and possible pathogenetic effect of Wegeners granulomatosis autoantibodies (c-ANCA) by dysregulation of the enzyme (1993), Adv. Exp. Med. Biol., 336, 55-60.
[Korkmaz 2002] Korkmaz, B.; Attucci, S.; Hazouard, E.; Ferrandiere, M.; Jourdan, M.L.; Brillard-Bourdet, M.; Juliano, L.; Gauthier, F. Discriminating between the activities of human neutrophil elastase and proteinase 3 using serpin-derived fluorogenic substrates (2002), J. Biol. Chem., 277, 39074-39081.
[Groutas 1997] Groutas, W.C.; Ruan, S.; Kuang, R.; Hook, J.B.; Sands, H. Inhibition of human leukocyte proteinase 3 by a novel recombinant serine proteinase inhibitor (LEX032) (1997), Biochem. Biophys. Res. Commun., 233, 697-699.
[Groutas 1998] Groutas, W.C.; Kuang, R.; Ruan, S.; Epp, J.B.; Venkataraman, R.; Truong, T.M. Potent and specific inhibition of human leukocyte elastase, cathepsin G and proteinase 3 by sulfone derivatives employing the 1,2,5-thiadiazolidin-3-one 1,1 dioxide scaffold (1998), Bioorg. Med. Chem., 6, 661-671.
[He 2000] He, S.; Kuang, R.; Venkataraman, R.; Tu, J.; Truong, T.M.; Chan, H.K.; Groutas, W.C. Potent inhibition of serine proteases by heterocyclic sulfide derivatives of 1,2,5-thiadiazolidin-3-one 1,1 dioxide (2000), Bioorg. Med. Chem., 8, 1713-1717.
[Goldmann 1999] Goldmann, W.H.; Niles, J.L.; Arnaout, M.A. Interaction of purified human proteinase 3 (PR3) with reconstituted lipid bilayers (1999), Eur. J. Biochem., 261, 155-162.
[Witko-Sarsat 2002] Witko-Sarsat, V.; Canteloup, S.; Durant, S.; Desdouets, C.; Chabernaud, R.; Lemarchand, P.; Descamps-Latscha, B. Cleavage of p21waf1 by proteinase-3, a myeloid-specific serine protease, potentiates cell proliferation (2002), J. Biol. Chem., 277, 47338-47347.
[Campbell 2000] Campbell, E.J.; Campbell, M.A.; Owen, C.A. Bioactive proteinase 3 on the cell surface of human neutrophils: quantification, catalytic activity, and susceptibility to inhibition (2000), J. Immunol., 165, 3366-3374.
[Korkmaz 2004] Korkmaz, B.; Attucci, S.; Moreau, T.; Godat, E.; Juliano, L.; Gauthier, F. Design and use of highly specific substrates of neutrophil elastase and proteinase 3 (2004), Am. J. Respir. Cell Mol. Biol., 30, 801-807.
[Csernok 2006] Csernok, E.; Ai, M.; Gross, W.L.; Wicklein, D.; Petersen, A.; Lindner, B.; Lamprecht, P.; Holle, J.U.; Hellmich, B. Wegener autoantigen induces maturation of dendritic cells and licenses them for Th1 priming via the protease-activated receptor-2 pathway (2006), Blood, 107, 4440-4448.
[Zani 2004] Zani, M.L.; Nobar, S.M.; Lacour, S.A.; Lemoine, S.; Boudier, C.; Bieth, J.G.; Moreau, T. Kinetics of the inhibition of neutrophil proteinases by recombinant elafin and pre-elafin (trappin-2) expressed in Pichia pastoris (2004), Eur. J. Biochem., 271, 2370-2378.
[Nobar 2005] Nobar, S.M.; Zani, M.L.; Boudier, C.; Moreau, T.; Bieth, J.G. Oxidized elafin and trappin poorly inhibit the elastolytic activity of neutrophil elastase and proteinase 3 (2005), FEBS J., 272, 5883-5893.
[Wiesner 2005] Wiesner, O.; Litwiller, R.D.; Hummel, A.M.; Viss, M.A.; McDonald, C.J.; Jenne, D.E.; Fass, D.N.; Specks, U. Differences between human proteinase 3 and neutrophil elastase and their murine homologues are relevant for murine model experiments (2005), FEBS Lett., 579, 5305-5312.
[Hirche 2004] Hirche, T.O.; Crouch, E.C.; Espinola, M.; Brokelman, T.J.; Mecham, R.P.; DeSilva, N.; Cooley, J.; Remold-O'Donnell, E.; Belaaouaj, A. Neutrophil serine proteinases inactivate surfactant protein D by cleaving within a conserved subregion of the carbohydrate recognition domain (2004), J. Biol. Chem., 279, 27688-27698.
[Dublet 2005] Dublet, B.; Ruello, A.; Pederzoli, M.; Hajjar, E.; Courbebaisse, M.; Canteloup, S.; Reuter, N.; Witko-Sarsat, V. Cleavage of p21/WAF1/CIP1 by proteinase 3 modulates differentiation of a monocytic cell line. Molecular analysis of the cleavage site (2005), J. Biol. Chem., 280, 30242-30253.
[Pendergraft 2004] Pendergraft, W.F.3rd.; Rudolph, E.H.; Falk, R.J.; Jahn, J.E.; Grimmler, M.; Hengst, L.; Jennette, J.C.; Preston, G.A. Proteinase 3 sidesteps caspases and cleaves p21 Waf1/Cip1/Sdi1 to induce endothelial cell apoptosis (2004), Kidney Int., 65, 75-84.
[Novick 2006] Novick, D.; Rubinstein, M.; Azam, T.; Rabinkov, A.; Dinarello, C.A.; Kim, S.H. Proteinase 3 is an IL-32 binding protein (2006), Proc. Natl. Acad. Sci. USA, 103, 3316-3321.
[Korkmaz 2008] Korkmaz, B.; Moreau, T.; Gauthier, F. Neutrophil elastase, proteinase 3 and cathepsin G: physicochemical properties, activity and physiopathological functions (2008), Biochimie, 90, 227-242.
[Mueller 2007] Mueller, A.; Voswinkel, J.; Gottschlich, S.; Csernok, E. Human proteinase 3 (PR3) and its binding molecules: implications for inflammatory and PR3-related autoimmune responses (2007), Ann. N. Y. Acad. Sci., 1109, 84-92.
[Kantari 2007] Kantari, C.; Pederzoli-Ribeil, M.; Amir-Moazami, O.; Gausson-Dorey, V.; Moura, I.C.; Lecomte, M.C.; Benhamou, M.; Witko-Sarsat, V. Proteinase 3, the Wegener autoantigen, is externalized during neutrophil apoptosis: evidence for a functional association with phospholipid scramblase 1 and interference with macrophage phagocytosis (2007), Blood, 110, 4086-4095.
[Jenne 2006] Jenne, D.E.; Kuhl, A. Production and applications of recombinant proteinase 3, Wegeners autoantigen: problems and perspectives (2006), Clin. Nephrol., 66, 153-159.
[Csernok 2008] Csernok, E.; Moosig, F.; Gross, W.L. Pathways to ANCA production: From differentiation of dendritic cells by proteinase 3 to B lymphocyte maturation in Wegeners granuloma (2008), Clin. Rev. Allergy Immunol., 34, 300-306.
[Specks 2007] Specks, U.; Fass, D.N.; Finkielman, J.D.; Hummel, A.M.; Viss, M.A.; Litwiller, R.D.; McDonald, C.J. Functional significance of Asn-linked glycosylation of proteinase 3 for enzymatic activity, processing, targeting, and recognition by anti-neutrophil cytoplasmic antibodies (2007), J. Biochem., 141, 101-112.
[Vong 2007] Vong, L.; DAcquisto, F.; Pederzoli-Ribeil, M.; Lavagno, L.; Flower, R.J.; Witko-Sarsat, V.; Perretti, M. Annexin 1 cleavage in activated neutrophils: a pivotal role for proteinase 3 (2007), J. Biol. Chem., 282, 29998-30004.
[Fridlich 2006] Fridlich, R.; David, A.; Aviram, I. Membrane proteinase 3 and its interactions within microdomains of neutrophil membranes (2006), J. Cell. Biochem., 99, 117-125.
[Bauer 2007] Bauer, S.; Abdgawad, M.; Gunnarsson, L.; Segelmark, M.; Tapper, H.; Hellmark, T. Proteinase 3 and CD177 are expressed on the plasma membrane of the same subset of neutrophils (2007), J. Leukoc. Biol., 81, 458-464.
[Villegas-Mendez 2007] Villegas-Mendez, A.; Montes, R.; Ambrose, L.R.; Warrens, A.N.; Laffan, M.; Lane, D.A. Proteolysis of the endothelial cell protein C receptor by neutrophil proteinase 3 (2007), J. Thromb. Haemost., 5, 980-988.
[Wysocka 2010b] Wysocka, M.; Lesner, A.; Guzow, K.; Kulczycka, J.; Legowska, A.; Wiczk, W.; Rolka, K. Highly specific substrates of proteinase 3 containing 3-(2-benzoxazol-5-yl)-l-alanine and their application for detection of this enzyme in human serum (2010), Anal. Chem., 82, 3883-3889.
[Joosten 2009] Joosten, L.A.; Netea, M.G.; Fantuzzi, G.; Koenders, M.I.; Helsen, M.M.; Sparrer, H.; Pham, C.T.; van der Meer, J.W.; Dinarello, C.A.; van den Berg, W.B. Inflammatory arthritis in caspase 1 gene-deficient mice: contribution of proteinase 3 to caspase 1-independent production of bioactive interleukin-1beta (2009), Arthritis Rheum., 60, 3651-3662.
[Hu 2009b] Hu, N.; Westra, J.; Kallenberg, C.G. Membrane-bound proteinase 3 and its receptors: relevance for the pathogenesis of Wegeners Granulomatosis (2009), Autoimmun. Rev., 8, 510-514.
[Hajjar 2010] Hajjar, E.; Broemstrup, T.; Kantari, C.; Witko-Sarsat, V.; Reuter, N. Structures of human proteinase 3 and neutrophil elastase - so similar yet so different (2010), FEBS J., 277, 2238-2254.
[Korkmaz 2009] Korkmaz, B.; Jaillet, J.; Jourdan, M.L.; Gauthier, A.; Gauthier, F.; Attucci, S. Catalytic activity and inhibition of Wegener antigen proteinase 3 on the cell surface of human polymorphonuclear neutrophils (2009), J. Biol. Chem., 284, 19896-19902.
[Kahn 2009] Kahn, R.; Hellmark, T.; Leeb-Lundberg, L.M.; Akbari, N.; Todiras, M.; Olofsson, T.; Wieslander, J.; Christensson, A.; Westman, K.; Bader, M.; Mueller-Esterl, W.; Karpman, D. Neutrophil-derived proteinase 3 induces kallikrein-independent release of a novel vasoactive kinin (2009), J. Immunol., 182, 7906-7915.
[Kuhl 2010] Kuhl, A.; Korkmaz, B.; Utecht, B.; Kniepert, A.; Schoenermarck, U.; Specks, U.; Jenne, D.E. Mapping of conformational epitopes on human proteinase 3, the autoantigen of Wegener's granulomatosis (2010), J. Immunol., 185, 387-399.
[Hajjar 2009] Hajjar, E.; Dejaegere, A.; Reuter, N. Challenges in pKa predictions for proteins: the case of Asp213 in human proteinase 3 (2009), J. Phys. Chem. A, 113, 11783-11792.
[Piesche 2009] Piesche, M.; Hildebrandt, Y.; Chapuy, B.; Wulf, G.G.; Truemper, L.; Schroers, R. Characterization of HLA-DR-restricted T-cell epitopes derived from human proteinase 3 (2009), Vaccine, 27, 4718-4723.
[Hwang 2015] Hwang, T.L.; Wang, W.H.; Wang, T.Y.; Yu, H.P.; Hsieh, P.W. Synthesis and pharmacological characterization of 2-aminobenzaldehyde oxime analogs as dual inhibitors of neutrophil elastase and proteinase 3 (2015), Bioorg. Med. Chem., 23, 1123-1134.
[Hinkofer 2015] Hinkofer, L.C.; Hummel, A.M.; Stone, J.H.; Hoffman, G.S.; Merkel, P.A.; Spiera, E.R.; St Clair, W.; McCune, J.W.; Davis, J.C.; Specks, U.; Jenne, D.E. Allosteric modulation of proteinase 3 activity by anti-neutrophil cytoplasmic antibodies in granulomatosis with polyangiitis (2015), J. Autoimmun., 59, 43-52.
[Hinkofer 2013] Hinkofer, L.C.; Seidel, S.A.; Korkmaz, B.; Silva, F.; Hummel, A.M.; Braun, D.; Jenne, D.E.; Specks, U. A monoclonal antibody (MCPR3-7) interfering with the activity of proteinase 3 by an allosteric mechanism (2013), J. Biol. Chem., 288, 26635-26648.
[Budnjo 2014] Budnjo, A.; Narawane, S.; Grauffel, C.; Schillinger, A.S.; Fossen, T.; Reuter, N.; Haug, B.E. Reversible ketomethylene-based inhibitors of human neutrophil proteinase 3 (2014), J. Med. Chem., 57, 9396-9408.
[Grzywa 2019] Grzywa, R.; Lesner, A.; Korkmaz, B.; Sienczyk, M. Proteinase 3 phosphonic inhibitors (2019), Biochimie, 166, 142-149 .
[Popow-Stellmaszyk 2018] Popow-Stellmaszyk, J.; Bajorowicz, B.; Malankowska, A.; Wysocka, M.; Klimczuk, T.; Zaleska-Medynska, A.; Lesner, A. Design, synthesis, and enzymatic evaluation of novel ZnO quantum Dot-based assay for detection of proteinase 3 activity (2018), Bioconjug. Chem., 29, 1576-1583 .
[Fu 2018] Fu, Z.; Thorpe, M.; Akula, S.; Chahal, G.; Hellman, L.T. Extended cleavage specificity of human neutrophil elastase, human proteinase 3, and their distant ortholog clawed frog PR3 - three elastases with similar primary but different extended specificities and stability (2018), Front. Immunol., 9, 2387 .
[Martin 2016] Martin, K.R.; Kantari-Mimoun, C.; Yin, M.; Pederzoli-Ribeil, M.; Angelot-Delettre, F.; Ceroi, A.; Grauffel, C.; Benhamou, M.; Reuter, N.; Saas, P.; Frachet, P.; Boulanger, C.M.; Witko-Sarsat, V. Proteinase 3 is a phosphatidylserine-binding protein that affects the production and function of microvesicles (2016), J. Biol. Chem., 291, 10476-10489 .